ZNF227: pathway-derived functional interactions
Reactome functional interaction network. Organism: Homo sapiens.

ZNF227 is acted on by [expression control] SIX5.